Type: protein
Organism: Homo sapiens

Targets:
[this protein] up-regulates the activity of AKAP5 by palmitoylation at Cys36, Cys129. PMID 25589740
[this protein] up-regulates the activity of DLG4 by palmitoylation at Cys3, Cys5. PMID 23836932

Regulator: ZDHHC2
Identifier: Q9UIJ5
Protein name: Palmitoyltransferase ZDHHC2